Organism: Aromatoleum aromaticum (strain DSM 19018 / LMG 30748 / EbN1) (Azoarcus sp. (strain EbN1))

Sub-pathway: alpha-ribazole from 5,6-dimethylbenzimidazole
Step 1 of 2: Nicotinate-nucleotide--dimethylbenzimidazole phosphoribosyltransferase, gene cobT (AZOSEA22750), UniProt Q5P2R4, EC 2.4.2.21
  5,6-dimethylbenzimidazole + nicotinate beta-D-ribonucleotide = alpha-ribazole 5'-phosphate + nicotinate + H(+) [RHEA:11196]
  Function: Catalyzes the synthesis of alpha-ribazole-5'-phosphate from nicotinate mononucleotide (NAMN) and 5,6-dimethylbenzimidazole (DMB).
  Evidence for the pathway: by sequence model

Pathway: alpha-ribazole biosynthesis (nucleoside biosynthesis) in Aromatoleum aromaticum (strain DSM 19018 / LMG 30748 / EbN1) (Azoarcus sp. (strain EbN1)).
